Relations of Homo sapiens AMMECR1 in Comparative Toxicogenomics Database, through Pathway Commons
This database curates links between chemicals and genes. Its gene-to-gene pairs are inferred by rule, often only because both genes are linked to the same chemical, so the cited papers may not show a direct effect.

AMMECR1 has its state changed by AQP7 [PMID 11972053, 32406909]; AQP9 [PMID 11972053, 19341753, 32406909]; AS3MT [PMID 28537708, 32406909]; CTSL [PMID 23968587, 32406909]; GSTO1 [PMID 16930657, 32406909]; PNP [PMID 12928150, 19248796, 32406909]; SLCO1B1 [PMID 16479312, 32406909].
AMMECR1 is affected by (+)-catechin [PMID 24763279]; (-)-epigallocatechin 3-gallate [PMID 22079256]; 17beta-estradiol [PMID 31614463]; Arsenic [PMID 25304211]; CGP 52608 [PMID 28238834]; Enterolactone [PMID 19167446]; Resveratrol [PMID 19167446]; Salinomycin [PMID 19682730]; aflatoxin B1 [PMID 27153756]; aflatoxin M1 [PMID 30928695]; arsenite(3-) [PMID 22959463, 32406909]; benzo[a]pyrene [PMID 27901495]; benzo[a]pyrene diol epoxide I [PMID 19150397]; cisplatin [PMID 27392435]; cobalt dichloride [PMID 19376846]; coumestrol [PMID 19167446]; cyclosporin A [PMID 22147139, 25562108]; doxorubicin [PMID 29803840]; formaldehyde [PMID 23649840]; levonorgestrel [PMID 19074003]; methyl methanesulfonate [PMID 23649840]; paracetamol [PMID 21420995]; potassium chromate [PMID 22079256]; progesterone [PMID 21795739]; quercetin [PMID 21632981].
AMMECR1 is affected by sunitinib [PMID 31533062]; testosterone undecanoate [PMID 19074003]; torcetrapib [PMID 23228038]; valproic acid [PMID 23179753, 25979313, 27188386, 29154799].
AMMECR1 is in a complex with G3BP1; RORA.